1-Amino-1-deoxy-scyllo-inositol 4-phosphate (cpd00942) in ModelSEED biochemistry

formula C6H13NO8P, charge -1, mass 259.0; SMILES [NH3+][C@@H]1[C@@H](O)[C@H](O)[C@@H](OP(=O)([O-])[O-])[C@H](O)[C@H]1O; InChIKey AYESCHMRXGYEFV-CDRYSYESSA-M

Synonyms: 1-ammonio-1-deoxy-scyllo-inositol 4-phosphate anion; 1-azaniumyl-1-deoxy-scyllo-inositol 4- phosphate; scyllo-inosamine-4-phosphate; scyllo-Inosamine 4-phosphate

KEGG C01283; MetaCyc CPD-180; ChEBI 58325

Formed in:
- ATP + scyllo-Inosamine <=> ADP + H+ + 1-Amino-1-deoxy-scyllo-inositol 4-phosphate (rxn02426, EC 2.7.1.65)
Consumed in:
- L-Arginine + 1-Amino-1-deoxy-scyllo-inositol 4-phosphate <=> Ornithine + N-Amidino-scyllo-inosamine 4-phosphate (rxn02488, EC 2.1.4.2)